L-tyrosine biosynthesis in Bacillus subtilis (strain 168)

Class: Amino-acid biosynthesis

Sub-pathway: (4-hydroxyphenyl)pyruvate from prephenate (NAD(+) route)
Step 1 of 1: Prephenate dehydrogenase, gene tyrA (BSU22610), UniProt P20692, EC 1.3.1.12
  prephenate + NAD(+) = 3-(4-hydroxyphenyl)pyruvate + CO2 + NADH [RHEA:13869]
